Ospemifene
Mus musculus, Comparative Toxicogenomics Database, MeSH C119141

Interactions in context:
- Fulvestrant inhibits the reaction [Ospemifene inhibits the reaction [lipopolysaccharide, E. coli O26-B6 results in increased expression of CXCL10 mRNA]] (PMID 19533603)
- Ospemifene inhibits the reaction [lipopolysaccharide, E. coli O26-B6 results in increased expression of CXCL10 mRNA] (PMID 19533603)
- Ospemifene inhibits the reaction [lipopolysaccharide, E. coli O26-B6 results in increased expression of CXCL10 protein] (PMID 19533603)
- Fulvestrant inhibits the reaction [Ospemifene inhibits the reaction [lipopolysaccharide, E. coli O26-B6 results in increased expression of IL6 mRNA]] (PMID 19533603)
- Ospemifene inhibits the reaction [lipopolysaccharide, E. coli O26-B6 results in increased expression of IL6 mRNA] (PMID 19533603)
- Ospemifene inhibits the reaction [lipopolysaccharide, E. coli O26-B6 results in increased expression of IL6 protein] (PMID 19533603)
- Ospemifene inhibits the reaction [lipopolysaccharide, E. coli O26-B6 affects the localization of RELA protein] (PMID 19533603)
- Ospemifene inhibits the reaction [lipopolysaccharide, E. coli O26-B6 results in increased activity of RELA protein] (PMID 19533603)
